OR2W3: pathway-derived functional interactions
Reactome functional interaction network. Organism: Homo sapiens.

- OR2W3 is functionally linked, without direction, to [same complex, shared input] GNAL, GNB1, GNG13.